Organism: Vibrio cholerae serotype O1 (strain ATCC 39541 / Classical Ogawa 395 / O395)

Member: Glycerol-3-phosphate dehydrogenase [NAD(P)+], gene gpsA (VC0395_A2226), UniProt A5F502, EC 1.1.1.94
  dihydroxyacetone phosphate + NADH + H(+) => sn-glycerol 3-phosphate + NAD(+) [RHEA:11092]
  dihydroxyacetone phosphate + NADPH + H(+) => sn-glycerol 3-phosphate + NADP(+) [RHEA:11096]
  Location: Cytoplasm
  Function: Catalyzes the reduction of the glycolytic intermediate dihydroxyacetone phosphate (DHAP) to sn-glycerol 3-phosphate (G3P), the key precursor for phospholipid synthesis.
  Evidence for the pathway: by sequence model

Pathway: glycerophospholipid metabolism (membrane lipid metabolism) in Vibrio cholerae serotype O1 (strain ATCC 39541 / Classical Ogawa 395 / O395).
